Pathway figure: TRP Channels in Tumoral Processes Mediated by Oxidative Stress and Inflammation
Paper: TRP Channels in Tumoral Processes Mediated by Oxidative Stress and Inflammation. Florentina Piciu, et al. Antioxidants (Basel). 2023 Jul;12(7):1327. PMC10376197, F3
Possible Homo sapiens genes, matched automatically to the figure's text: TRPC3, NFATC2, TRPA1, TRPV1, BAX, TRPM2

Caption: Intracellular pathways activated by redox TRP channels triggering apoptosis in cancer cells. (1) TRPC3 stimulates nuclear translocation of the nuclear factor of activated T cell 2 (NFATc2) by calcineurin Ca2+-binding subunits (CNB2) signaling, and consecutively activates ROS. (2) Calcium entry through TRPA1 inhibited apoptosis upon ROS activation. The process involves the nuclear factor erythroid 2-related factor (Nrf2). The model is valid for breast cancer cells. (3) Temozolomide (TMZ) activates ROS, TRPA1, and apoptosis in glioblastoma. The process is related to TMZ resistance. (4) Concomitant application of TRPV1 agonists (MRS1477 and capsaicin) increased apoptosis and ROS production. (5) Capsazepine, a TRPV1 antagonist, upregulates proapoptotic proteins p53 and Bax, which augment TRAIL-induced apoptosis. The activation of TRAIL receptors triggers the ROS–JNK–CHOP pathway. (6) after irradiation (IR), TRPM2 promotes apoptosis and G2M cell cycle arrest in leukemia T cells.
